 (BioModels MODEL2408040003): *Ubiquinone Biosynthesis
Organism: an unnamed organism
4 reactions and 3 genes.

1. 3-Dimethylubiquinonol 3-methyltransferase, EC 2.1.1.64
   S Adenosyl L methionine + 2 Octaprenyl 3 methyl 5 hydroxy 6 methoxy 1 4 benzoquinol -> H + S Adenosyl L homocysteine + Ubiquinol_8  (cytosol)
   Genes: LdBPK_354320

2. 2-Hexaprenyl-3-methyl synthesis, EC 2.1.1.-
   S Adenosyl L methionine + 2 Hexaprenyl 6 methoxy 1 4 benzoquinone -> H + S Adenosyl L homocysteine + 2 Hexaprenyl 3 methyl 6 methoxy 1 4 benzoquinone  (cytosol)
   Genes: LdBPK_365590

3. 2-Hexaprenyl-3-methyl-5-hydroxy synthesis, mitochondrial, EC 1.14.13.-
   H + O2 + Nicotinamide adenine dinucleotide phosphate reduced + 2 Hexaprenyl 3 methyl 6 methoxy 1 4 benzoquinone -> H2O + NADP+ + 2 Hexaprenyl 3 methyl 5 hydroxy 6 methoxy 1 4 benzoquinone  (mitochondria)
   Genes: LdBPK_292460

4. 2-octaprenyl-6-hydroxyphenol methylase, EC 2.1.1.64
   S Adenosyl L methionine + 2 Octaprenyl 6 hydroxyphenol -> H + S Adenosyl L homocysteine + 2 Octaprenyl 6 methoxyphenol  (cytosol)
   Genes: LdBPK_354320

Genes: LdBPK_354320, LdBPK_365590, LdBPK_292460